(24E)-4alpha-formyl-stigmasta-7,24(241)-dien-3beta-ol (cpd45858) in ModelSEED biochemistry

formula C30H48O2, charge 0, mass 440.708; SMILES C/C=C(\CC[C@@H](C)[C@H]1CC[C@H]2C3=CC[C@H]4[C@H](C=O)[C@@H](O)CC[C@]4(C)[C@H]3CC[C@]12C)C(C)C; InChIKey YTPAERFJSRKUSQ-NRDKRAFPSA-N

MetaCyc CPD-24188

Formed in:
- O2 + 2 H+ + 2 FERROCYTOCHROME-B5 + (24E)-4alpha-hydroxymethyl-stigmasta-7,24(241)-dien-3beta-ol <=> 2 H2O + 2 FERRICYTOCHROME-B5 + (24E)-4alpha-formyl-stigmasta-7,24(241)-dien-3beta-ol (rxn60450)
Consumed in:
- O2 + H+ + 2 FERROCYTOCHROME-B5 + (24E)-4alpha-formyl-stigmasta-7,24(241)-dien-3beta-ol <=> H2O + 2 FERRICYTOCHROME-B5 + (24E)-4alpha-carboxy-stigmasta-7,24(241)-dien-3beta-ol (rxn57878)